Colorectal cancer tissues
Organism: Homo sapiens
Source: UniProt tissue, tissue

Members (3):
1. GID8, PSMB7, TNIK